Reaction: H2O + 2-Hydroxy-4-hydroxymethylbenzalpyruvate <-> Pyruvate + 4-Hydroxymethylsalicylaldehyde (SABIO-RK)